BGL2 (SGD:S000003514)
GO-CAM causal activity model. Organism: Saccharomyces cerevisiae S288C.

Annotated activities:
- BGL2 has glucan endo-1,3-beta-D-glucosidase activity [mutant phenotype: PMID 7851411]
- BGL2 acts in fungal-type cell wall organization [genetic interaction: PMID 16986442]
Other statements:
- BGL2 (located in fungal-type cell wall) [direct assay: PMID 2509432]
- BGL2 (located in fungal-type vacuole) [high throughput direct assay: PMID 26928762]